Regulator: FOXR1 (forkhead box R1)
Species: Homo sapiens
Database: CollecTRI2
Regulator class: DNA-binding transcription factor
Content: signed links from curated resources and from text mining of abstracts (ExTRI2); counts in brackets are statements of an increase or a decrease

Targets with no sign in the literature, given a positive sign by the database's default rules (3):
- DHRS2 (dehydrogenase/reductase 2): ExTRI2; PMID 34723967
- FOXR2 (forkhead box R2): ExTRI2; PMID 15289901
- HSPA1A (heat shock protein family A (Hsp70) member 1A): ExTRI2; PMID 34723967
